Organism: Homo sapiens

Regulation collected from pathway and interaction resources:
1. [this gene product] ([this gene product]) acts on [this gene product] [CellChatDB; PMID 32694982, 35253643]
2. PCDHA10 (Protocadherin alpha-10) activates [this gene product] [SIGNOR; PMID 16697637]
3. PCDHA2 (Protocadherin alpha-2) activates [this gene product] [SIGNOR; PMID 16697637]
4. AR (Androgen receptor) regulates transcription of [this gene product] [HTRIdb; PMID 20610535]

Intercellular roles and location: adhesion, cell adhesion, cell surface, cell surface ligand, intracellular, plasma membrane, plasma membrane transmembrane, receptor, transmembrane

Target: PCDHGA12
Identifier: O60330
Protein name: Protocadherin gamma-A12